Reaction: 1-4,7,10,13,16,19-Docosahexaenoyl-sn-glycerol-3-phosphate (MNXM1091659) + tetradecanoyl-CoA (MNXM1104283) = 1-4,7,10,13,16,19-docosahexaenoyl-2-tetradecanoyl-sn-glycerol-3-phosphate (MNXM1093583) + CoA (MNXM727276)
Not balanced or not checked.

The same reaction in each source database:
- BiGG: Coenzyme A + 1-4,7,10,13,16,19-docosahexaenoyl-2-tetradecanoyl-sn-glycerol-3-phosphate = Tetradecanoyl-CoA (n-C14:0CoA) + 1-4,7,10,13,16,19-Docosahexaenoyl-sn-glycerol-3-phosphate

Names: 1-4,7,10,13,16,19-Docosahexaenoyl-sn-glycerol-3-phosphate O-acyltransferase (C14:0) (CoA Substrate)

Source identifiers: BiGG AGPATCOA_DHA_MYRS_c
MetaNetX MNXR154460
